Angiotensin-1
Type: protein
Organism: Homo sapiens
Identifier: P01019-PRO_0000032457
Protein name: Angiotensinogen

Targets:
Angiotensin-1 up-regulates the activity of ACE by binding. PMID 32201502
Angiotensin-1 up-regulates the activity of ACE2 by binding. PMID 32201502